Pathway Network Analyses for Autism Reveal Multisystem Involvement, Major Overlaps with Other Diseases and Convergence upon MAPK and Calcium Signaling
Pathway Network Analyses for Autism Reveal Multisystem Involvement, Major Overlaps with Other Diseases and Convergence upon MAPK and Calcium Signaling. Ya Wen, et al. PLoS One. 2016;11(4):e0153329. PMC4824422, F4

The flow chart in a, summarizes the analyses and related results. The conclusions are visualized into a cellular model in b. The relationship between genes, gene products, environmental information processing and phenotypes is schematized in c.
